Transcription factor: PELP1 (proline, glutamate and leucine rich protein 1)
Species: Homo sapiens
Database: OmniPath curated transcription factor targets

Targets, with the resources that list them (1):
- NR3C1 (nuclear receptor subfamily 3 group C member 1): SIGNOR; PMID 18682536
